Comprehensive transcriptomic analysis of differentiating embryonic stem cells in response to the overexpression of Mesogenin 1
A comprehensive transcriptomic analysis of differentiating embryonic stem cells in response to the overexpression of Mesogenin 1. Dahai Liu, et al. Aging (Albany NY). 2016 Oct;8(10):2324-2335. PMC5115891, F3

We analyzed the signaling pathways network of dynamic regulation during somitogenesis at three different time points including12h, 24h and 48h. Fc epsilon RI signaling pathway was only significantly regulated in 12h, PPAR signaling pathway and Insulin signaling pathway were significantly regulated in 24h, Jak-STAT signaling pathway and B cell receptor signaling pathway were significantly regulated in 48h. 2 signaling pathways played roles at both 12h and 24h. Erb signaling pathway can activate Neurotrophin signaling pathway via MAPK signaling pathway. Jun, regulated by MAPK signaling pathway, induce neurotrophin activation. 5 signaling pathways regulated significantly at 24h and 48h, TGF-β signaling pathway activated Wnt signaling pathway via the expression of TGF-β1. Wnt1 is target gene of Wnt signaling pathway and Wnt1 can induced the activation of mTOR signaling pathway. 3 signaling pathways regulated significantly at 12h and 48h. 9 signaling pathways regulated at three different time points. MAPK and Hedgehog signaling pathways can activate Notch signaling pathway by activating Akt2 and Gli2 respectively. Notch1 and Hes1 are the downstream effectors of Notch signaling pathway and Hes1 is the target gene of Notch1. Hes7 can inhibit Notch target genes, so we hypothesize that Hes1 may have the similar effect. For simplicity, several target genes, gene products, and regulatory interactions are not shown.

Text mining of the figure suggests these Homo sapiens genes: MTOR, JUN, AKT2, GLI2, HES7, HES1
